# C8y-C8y:C5a+*-*+O1a:C8x+C8x-C8x+C8x
KEGG reaction class RC03005 (atom-type changes at the reaction centre, the different atoms and the matched atoms)

## Substrate-product pairs
* 2,5-Dihydroxypyridine / 6-Hydroxy-3-succinoylpyridine

## Reactions
* 6-Hydroxy-3-succinoylpyridine + 2 NADH + 2 H+ + Oxygen <=> 2,5-Dihydroxypyridine + Succinate semialdehyde + 2 NAD+ + H2O (R09472)
